LINC00923 (Homo sapiens): relations recorded in Comparative Toxicogenomics Database

LINC00923 is affected by N,N-diethyl-m-toluamide [PMID 28991164]; N-Nitrosopyrrolidine [PMID 32234424]; benzo[a]pyrene [PMID 27901495]; fipronil [PMID 28991164]; fulvestrant [PMID 31601247]; methotrexate [PMID 24449571].